Pathway figure: Pathophysiology of Ulcerative Colitis
Paper: Exploitation of Marine-Derived Robust Biological Molecules to Manage Inflammatory Bowel Disease. Muhammad Bilal, et al. Mar Drugs. 2021 Apr;19(4):196. PMC8067156, F2
Possible Homo sapiens genes, matched automatically to the figure's text: GATA3, IRF4, CD4, FOXP3, CXCL3, CXCL1, CXCL10, CXCL8

Caption: Pathophysiology of Ulcerative Colitis. Impairment of tight junctions and the mucous layer leads to increased permeability of the intestinal epithelium, resulting in more uptake of luminal antigens. Antigen presenting cells (APC) become activated upon recognizing non-pathogenic bacteria (commensal microbiota) through Toll-like receptors (TLRs). Activated APC initiate differentiation of naïve CD4+ T-cells into Th-2 effector cells (which produce pro-inflammatory cytokines such as TNF-α, IL-5, IL-6, and IL-13). TNF-α and IL-1 activate nuclear factor κB (NF-κB) pathway, which facilitate expression of pro-inflammatory and cell survival genes. Binding of integrin-α4β7 bearing T cells to the mucosal adhesion molecule MAdCAM-1 facilitate entry of more T cells into the lamina propria. Recruitment of circulating leucocytes due to the upregulation of inflammatory chemokines (chemokine ligands: CXCL1, CXCL3, CXCL8 and CXCL10) perpetuates the inflammatory cycle. MAdCAM-1, mucosal addressin cell adhesion molecule-1; IL, interleukin; TNF-α, tumor necrosis factor-alpha; TGF-β, transforming growth factor-beta; NKT, natural killer T; DC, dendritic cell; Th, T helper; GATA3, GATA binding protein 3; IRF4, interferon regulatory factor 4; PU.1, purine-rich PU-box binding protein; FOXP3, Forkhead box protein 3. Reprinted from Ref. [] with permission under the Creative Commons Attribution (CC BY) license. Copyright © 2020 the authors. Licensee MDPI, Basel, Switzerland.
